Trpm4 (MGI:MGI:1915917)
GO-CAM causal activity model. Organism: Mus musculus.

Annotated activities:
- Trpm4 has calcium channel activity [direct assay: PMID 12893253]
- Trpm4 has calcium-activated cation channel activity [sequence orthology: PMID 12799367]
- Trpm4 acts causally upstream of or within calcium ion transport [direct assay: PMID 12893253]
- Trpm4 acts causally upstream of or within regulation of membrane potential [sequence orthology: PMID 12799367]
- Trpm4 has voltage-gated monoatomic ion channel activity [sequence orthology: PMID 12799367]
Other statements:
- Trpm4 (located in membrane) [sequence orthology: PMID 12799367]
- Trpm4 (located in plasma membrane) [direct assay: PMID 12893253]